# hsa-miR-1271-5p

Organism: Mus musculus
Source: miRTarBase
Content: experimentally tested microRNA to target interactions; genes are those of the organism named

Weak evidence from HITS-CLIP聽, PMID 24038734 (1):
Cd59a
